# 6-chloropyridine-2,3,5-triol,FADH2:oxygen oxidoreductase (dechlorinating)
KEGG reaction R12619

## Equation
6-Chloropyridine-2,3,5-triol + FADH2 + Oxygen <=> 3,6-Dihydroxypyridine-2,5-dione + Cl- + FAD + H2O

## Compounds
- H2O (C00001, H2O)
- Oxygen (C00007, O2)
- FAD (C00016, C27H33N9O15P2)
- Cl- (C00698, Cl)
- FADH2 (C01352, C27H35N9O15P2)
- 6-Chloropyridine-2,3,5-triol (C22286, C5H4ClNO3)
- 3,6-Dihydroxypyridine-2,5-dione (C22287, C5H3NO4)

## Enzymes
- 3,5,6-trichloropyridin-2-ol monooxygenase (EC 1.14.14.172)
